Pathway figure: Nrg4 improves IR in different ways
Paper: The Potential of Neuregulin 4 as a Novel Biomarker and Therapeutic Agent for Vascular Complications in Type 2 Diabetes Mellitus. Xiaofang Dan, et al. J Inflamm Res. 2024;17(NA). PMC11559183, F3
Possible Homo sapiens genes, matched automatically to the figure's text: BAAT, CXCL12, STAT5A, STAT5B, NRG4, NFKB1, SLC2A4

Caption: Nrg4 improves IR in different ways. Nrg4 inhibits inflammatory response by reducing macrophage infiltration and pro-inflammatory cytokines levels in adipose tissue. Nrg4 inhibits STAT5 pathway to improve hepatic steatosis. Nrg4 regulates systemic energy metabolism by promoting the utilization of glucose in peripheral tissues. Also, Nrg4 improves IR by inhibiting autophagic degradation in GLUT4 storage vesicle (GSV) protein
